Core mechanism of pyrotosis and related kinases affect the signaling pathway
Targeting kinases that regulate programmed cell death: a new therapeutic strategy for breast cancer. Yun Hong, et al. J Transl Med. 2025;23(NA). PMC11995514, F3

The core mechanism of pyrotosis and related kinases affect the signaling pathway. Pyroptosis is initiated when cytoplasmic sensor proteins, specifically members of the NOD-like receptor family (NLRP1, NLRP3, and NLRP4), recruit and activate CASPASE1 through ASC in response to PAMPs or DAMPs. This process leads to the secretion of the precursor interleukin IL-1β. Subsequently, the high mobility group box 1 protein (HMGB1) facilitates the cleavage and production of GSDMD-N, which triggers pyroptotic cell death by activating both canonical and non-canonical inflammasomes. Additionally, the release of GZMB by T cells can transiently stimulate caspase-3 in leukemia cells, resulting in the pyroptosis of GSDME. Lymphocyte-derived GZMA hydrolyzes GSDMB at the Lys229/Lys244 sites, leading to the pyroptotic death of tumor cells. TNFR activation induces pyroptosis of GSDMC via caspase-8. Furthermore, JAK2 interacts with the STAT3 transcription factor, phosphorylating the Y705 residue of STAT3, which promotes its dimerization and nuclear translocation. This activation enhances STAT3’s transcriptional activity and the expression of its target genes. Inhibition of the EGFR further enhances apoptosis induced by AE-PDT through the mitochondrial pathway, while also promoting AE-PDT-mediated focal cell death by modulating the caspase-1/GSDMD axis. Given that JAK2-STAT3 signaling is frequently upregulated in aggressive breast cancer and is associated with poor clinical outcomes, this pathway represents a significant target for cancer drug development. Moreover, JNK, a critical component of the serine/threonine MAPK signaling pathway, inhibits MFHAS1 to induce pyroptosis in human breast cancer cells by promoting JNK phosphorylation and activating the downstream NF-κB/caspase-1/GSDMD signaling cascade. (Red: Tyrosine kinase; Yellow: Serine-threonine kinases.)

Candidate Homo sapiens genes, from OCR of the figure and alias matching: NLRP4, NLRP3, NLRP1, TRADD, GZMB, GSDME, GSDMC, GSDMD, EGFR, GZMA, GSDMB, STAT3, JAK2
